Pathway figure: VHL complex targets HIF-1A and HIF-2A for ubiquitin-mediated degradation
Paper: Familial Renal Cancer: Molecular Genetics and Surgical Management. Glen W. Barrisford, et al. Int J Surg Oncol. 2011;2011:658767. PMC3263689, F2
Candidate Homo sapiens genes, from OCR of the figure and alias matching: RBX1, VHL, TGFA, EGFR

Caption: The VHL complex targets HIF-1α and HIF-2α for ubiquitin-mediated degradation. In clear cell RCC, an alteration in the VHL gene in the α or β domain disrupts HIF degradation. HIF overaccumulates leading to increased transcription of downstream genes. (a) VHL alteration; (b) VHL/HIF pathway molecular targeting; and (c) VHL/HIF downstream molecular targeting. (From Linehan and Zbar [], with permission.)
